3,3'-iminodipropionitrile
Rattus norvegicus, Comparative Toxicogenomics Database, MeSH C008110

3,3'-iminodipropionitrile results in increased expression of protein:
- Hmgb1, Il1b, Il6, Tnf (PMID 31468582)
- Th (PMID 19244277)

3,3'-iminodipropionitrile results in decreased expression of mRNA:
- Bdnf, Vldlr (PMID 25424614)

3,3'-iminodipropionitrile results in increased expression of mRNA:
- Faslg, Gdf9 (PMID 22074697)

3,3'-iminodipropionitrile results in decreased expression of protein:
- Hmox1, Nfe2l2 (PMID 31468582)

3,3'-iminodipropionitrile results in increased phosphorylation of protein:
- Nfkbia, Rela (PMID 31468582)

3,3'-iminodipropionitrile results in decreased phosphorylation of protein:
- Nefh (PMID 25424614)

Interactions in context:
- gastrodin inhibits the reaction [3,3'-iminodipropionitrile results in increased expression of HMGB1 protein] (PMID 31468582)
- gastrodin inhibits the reaction [3,3'-iminodipropionitrile results in decreased expression of HMOX1 protein] (PMID 31468582)
- gastrodin inhibits the reaction [3,3'-iminodipropionitrile results in increased expression of IL1B protein] (PMID 31468582)
- gastrodin inhibits the reaction [3,3'-iminodipropionitrile results in increased expression of IL6 protein] (PMID 31468582)
- gastrodin inhibits the reaction [3,3'-iminodipropionitrile results in decreased expression of NFE2L2 protein] (PMID 31468582)
- gastrodin inhibits the reaction [3,3'-iminodipropionitrile results in increased phosphorylation of NFKBIA protein] (PMID 31468582)
- gastrodin inhibits the reaction [3,3'-iminodipropionitrile results in increased phosphorylation of RELA protein] (PMID 31468582)
- Acrylonitrile inhibits the reaction [3,3'-iminodipropionitrile results in increased expression of TH protein] (PMID 19244277)
- gastrodin inhibits the reaction [3,3'-iminodipropionitrile results in increased expression of TNF protein] (PMID 31468582)

Effects on cell and tissue processes:
- 3,3'-iminodipropionitrile results in increased gamma-aminobutyric acid biosynthetic process, in Corpus Striatum (PMID 31468582)
- gastrodin inhibits the reaction [3,3'-iminodipropionitrile results in increased gamma-aminobutyric acid biosynthetic process], in Corpus Striatum (PMID 31468582)
- 3,3'-iminodipropionitrile results in increased glutamate biosynthetic process, in Corpus Striatum (PMID 31468582)
- gastrodin inhibits the reaction [3,3'-iminodipropionitrile results in increased glutamate biosynthetic process], in Corpus Striatum (PMID 31468582)
- 3,3'-iminodipropionitrile results in increased lipid catabolic process, in Corpus Striatum (PMID 31468582)
- 3,3'-iminodipropionitrile results in increased lipid catabolic process, in Serum (PMID 31468582)
- [3,3'-iminodipropionitrile results in increased lipid catabolic process] which results in increased abundance of Malondialdehyde, in Corpus Striatum (PMID 31468582)
- [3,3'-iminodipropionitrile results in increased lipid catabolic process] which results in increased abundance of Malondialdehyde, in Serum (PMID 31468582)
- gastrodin inhibits the reaction [3,3'-iminodipropionitrile results in increased lipid catabolic process], in Corpus Striatum (PMID 31468582)
- gastrodin inhibits the reaction [3,3'-iminodipropionitrile results in increased lipid catabolic process], in Serum (PMID 31468582)
- gastrodin inhibits the reaction [[3,3'-iminodipropionitrile results in increased lipid catabolic process] which results in increased abundance of Malondialdehyde], in Corpus Striatum (PMID 31468582)
- gastrodin inhibits the reaction [[3,3'-iminodipropionitrile results in increased lipid catabolic process] which results in increased abundance of Malondialdehyde], in Serum (PMID 31468582)
